Organism: Cereibacter sphaeroides (strain ATCC 17023 / DSM 158 / JCM 6121 / CCUG 31486 / LMG 2827 / NBRC 12203 / NCIMB 8253 / ATH 2.4.1.) (Rhodobacter sphaeroides)

Sub-pathway: O-acetyl-L-homoserine from L-homoserine
Step 1 of 1: Homoserine O-acetyltransferase, gene metAA (RHOS4_16110), UniProt Q3J205, EC 2.3.1.31
  L-homoserine + acetyl-CoA = O-acetyl-L-homoserine + CoA [RHEA:13701] PMID:28581482
  Location: Cytoplasm
  Evidence for the pathway: by sequence model

Pathway: L-methionine biosynthesis via de novo pathway (amino-acid biosynthesis) in Cereibacter sphaeroides (strain ATCC 17023 / DSM 158 / JCM 6121 / CCUG 31486 / LMG 2827 / NBRC 12203 / NCIMB 8253 / ATH 2.4.1.) (Rhodobacter sphaeroides).
